alpha-pinene (part 2 of 25)
Homo sapiens, Comparative Toxicogenomics Database, MeSH C005451

- [Air Pollutants results in increased abundance of [Acrolein co-treated with methacrylaldehyde co-treated with alpha-pinene co-treated with Ozone]] which results in increased oxidation of ANKHD1 mRNA (PMID 32699268)
- [Acrolein co-treated with methacrylaldehyde co-treated with alpha-pinene co-treated with Ozone] affects the expression of and affects the oxidation of ANKRD11 mRNA (PMID 32699268)
- [Air Pollutants results in increased abundance of [Acrolein co-treated with methacrylaldehyde co-treated with alpha-pinene co-treated with Ozone]] which affects the expression of and affects the oxidation of ANKRD11 mRNA (PMID 32699268)
- [Acrolein co-treated with methacrylaldehyde co-treated with alpha-pinene co-treated with Ozone] results in increased expression of ANO6 mRNA (PMID 32699268)
- [Air Pollutants results in increased abundance of [Acrolein co-treated with methacrylaldehyde co-treated with alpha-pinene co-treated with Ozone]] which results in increased expression of ANO6 mRNA (PMID 32699268)
- [Acrolein co-treated with methacrylaldehyde co-treated with alpha-pinene co-treated with Ozone] results in increased expression of ANTXR1 mRNA (PMID 32699268)
- [Air Pollutants results in increased abundance of [Acrolein co-treated with methacrylaldehyde co-treated with alpha-pinene co-treated with Ozone]] which results in increased expression of ANTXR1 mRNA (PMID 32699268)
- [Acrolein co-treated with methacrylaldehyde co-treated with alpha-pinene co-treated with Ozone] results in decreased expression of ANXA1 mRNA (PMID 32699268)
- [Air Pollutants results in increased abundance of [Acrolein co-treated with methacrylaldehyde co-treated with alpha-pinene co-treated with Ozone]] which results in decreased expression of ANXA1 mRNA (PMID 32699268)
- [Acrolein co-treated with methacrylaldehyde co-treated with alpha-pinene co-treated with Ozone] results in increased expression of AOPEP mRNA (PMID 32699268)
- [Air Pollutants results in increased abundance of [Acrolein co-treated with methacrylaldehyde co-treated with alpha-pinene co-treated with Ozone]] which results in increased expression of AOPEP mRNA (PMID 32699268)
- [Acrolein co-treated with methacrylaldehyde co-treated with alpha-pinene co-treated with Ozone] results in increased oxidation of AP1AR mRNA (PMID 32699268)
- [Air Pollutants results in increased abundance of [Acrolein co-treated with methacrylaldehyde co-treated with alpha-pinene co-treated with Ozone]] which results in increased oxidation of AP1AR mRNA (PMID 32699268)
- [Acrolein co-treated with methacrylaldehyde co-treated with alpha-pinene co-treated with Ozone] results in increased oxidation of AP1B1 mRNA (PMID 32699268)
- [Air Pollutants results in increased abundance of [Acrolein co-treated with methacrylaldehyde co-treated with alpha-pinene co-treated with Ozone]] which results in increased oxidation of AP1B1 mRNA (PMID 32699268)
- [Acrolein co-treated with methacrylaldehyde co-treated with alpha-pinene co-treated with Ozone] results in increased oxidation of AP1G1 mRNA (PMID 32699268)
- [Air Pollutants results in increased abundance of [Acrolein co-treated with methacrylaldehyde co-treated with alpha-pinene co-treated with Ozone]] which results in increased oxidation of AP1G1 mRNA (PMID 32699268)
- [Acrolein co-treated with methacrylaldehyde co-treated with alpha-pinene co-treated with Ozone] results in increased oxidation of AP1G2 mRNA (PMID 32699268)
- [Air Pollutants results in increased abundance of [Acrolein co-treated with methacrylaldehyde co-treated with alpha-pinene co-treated with Ozone]] which results in increased oxidation of AP1G2 mRNA (PMID 32699268)
- [Acrolein co-treated with methacrylaldehyde co-treated with alpha-pinene co-treated with Ozone] results in increased oxidation of AP1S1 mRNA (PMID 32699268)
- [Air Pollutants results in increased abundance of [Acrolein co-treated with methacrylaldehyde co-treated with alpha-pinene co-treated with Ozone]] which results in increased oxidation of AP1S1 mRNA (PMID 32699268)
- [Acrolein co-treated with methacrylaldehyde co-treated with alpha-pinene co-treated with Ozone] results in increased oxidation of AP2A1 mRNA (PMID 32699268)
- [Air Pollutants results in increased abundance of [Acrolein co-treated with methacrylaldehyde co-treated with alpha-pinene co-treated with Ozone]] which results in increased oxidation of AP2A1 mRNA (PMID 32699268)
- [Acrolein co-treated with methacrylaldehyde co-treated with alpha-pinene co-treated with Ozone] results in increased oxidation of AP2A2 mRNA (PMID 32699268)
- [Air Pollutants results in increased abundance of [Acrolein co-treated with methacrylaldehyde co-treated with alpha-pinene co-treated with Ozone]] which results in increased oxidation of AP2A2 mRNA (PMID 32699268)
- [Acrolein co-treated with methacrylaldehyde co-treated with alpha-pinene co-treated with Ozone] results in increased oxidation of AP2M1 mRNA (PMID 32699268)
- [Air Pollutants results in increased abundance of [Acrolein co-treated with methacrylaldehyde co-treated with alpha-pinene co-treated with Ozone]] which results in increased oxidation of AP2M1 mRNA (PMID 32699268)
- [Acrolein co-treated with methacrylaldehyde co-treated with alpha-pinene co-treated with Ozone] results in increased oxidation of AP3D1 mRNA (PMID 32699268)
- [Air Pollutants results in increased abundance of [Acrolein co-treated with methacrylaldehyde co-treated with alpha-pinene co-treated with Ozone]] which results in increased oxidation of AP3D1 mRNA (PMID 32699268)
- [Acrolein co-treated with methacrylaldehyde co-treated with alpha-pinene co-treated with Ozone] affects the expression of AP5Z1 mRNA (PMID 32699268)
- [Air Pollutants results in increased abundance of [Acrolein co-treated with methacrylaldehyde co-treated with alpha-pinene co-treated with Ozone]] which affects the expression of AP5Z1 mRNA (PMID 32699268)
- [Acrolein co-treated with methacrylaldehyde co-treated with alpha-pinene co-treated with Ozone] results in decreased expression of APBB2 mRNA (PMID 32699268)
- [Air Pollutants results in increased abundance of [Acrolein co-treated with methacrylaldehyde co-treated with alpha-pinene co-treated with Ozone]] which results in decreased expression of APBB2 mRNA (PMID 32699268)
- [Acrolein co-treated with methacrylaldehyde co-treated with alpha-pinene co-treated with Ozone] results in increased expression of APBB3 mRNA (PMID 32699268)
- [Air Pollutants results in increased abundance of [Acrolein co-treated with methacrylaldehyde co-treated with alpha-pinene co-treated with Ozone]] which results in increased expression of APBB3 mRNA (PMID 32699268)
- [Acrolein co-treated with methacrylaldehyde co-treated with alpha-pinene co-treated with Ozone] results in increased oxidation of APLP2 mRNA (PMID 32699268)
- [Air Pollutants results in increased abundance of [Acrolein co-treated with methacrylaldehyde co-treated with alpha-pinene co-treated with Ozone]] which results in increased oxidation of APLP2 mRNA (PMID 32699268)
- [Acrolein co-treated with methacrylaldehyde co-treated with alpha-pinene co-treated with Ozone] results in decreased expression of APOL3 mRNA (PMID 32699268)
- [Air Pollutants results in increased abundance of [Acrolein co-treated with methacrylaldehyde co-treated with alpha-pinene co-treated with Ozone]] which results in decreased expression of APOL3 mRNA (PMID 32699268)
- [Acrolein co-treated with methacrylaldehyde co-treated with alpha-pinene co-treated with Ozone] results in decreased expression of APOLD1 mRNA (PMID 32699268)
- [Air Pollutants results in increased abundance of [Acrolein co-treated with methacrylaldehyde co-treated with alpha-pinene co-treated with Ozone]] which results in decreased expression of APOLD1 mRNA (PMID 32699268)
- [Acrolein co-treated with methacrylaldehyde co-treated with alpha-pinene co-treated with Ozone] results in increased expression of and results in increased oxidation of APP mRNA (PMID 32699268)
- [Air Pollutants results in increased abundance of [Acrolein co-treated with methacrylaldehyde co-treated with alpha-pinene co-treated with Ozone]] which results in increased expression of and results in increased oxidation of APP mRNA (PMID 32699268)
- [Acrolein co-treated with methacrylaldehyde co-treated with alpha-pinene co-treated with Ozone] results in increased oxidation of APTX mRNA (PMID 32699268)
- [Air Pollutants results in increased abundance of [Acrolein co-treated with methacrylaldehyde co-treated with alpha-pinene co-treated with Ozone]] which results in increased oxidation of APTX mRNA (PMID 32699268)
- [Acrolein co-treated with methacrylaldehyde co-treated with alpha-pinene co-treated with Ozone] results in increased oxidation of AR mRNA (PMID 32699268)
- [Air Pollutants results in increased abundance of [Acrolein co-treated with methacrylaldehyde co-treated with alpha-pinene co-treated with Ozone]] which results in increased oxidation of AR mRNA (PMID 32699268)
- [Acrolein co-treated with methacrylaldehyde co-treated with alpha-pinene co-treated with Ozone] results in decreased expression of and results in increased oxidation of ARAP1 mRNA (PMID 32699268)
- [Air Pollutants results in increased abundance of [Acrolein co-treated with methacrylaldehyde co-treated with alpha-pinene co-treated with Ozone]] which results in decreased expression of and results in increased oxidation of ARAP1 mRNA (PMID 32699268)
- [Acrolein co-treated with methacrylaldehyde co-treated with alpha-pinene co-treated with Ozone] results in increased oxidation of ARCN1 mRNA (PMID 32699268)
- [Air Pollutants results in increased abundance of [Acrolein co-treated with methacrylaldehyde co-treated with alpha-pinene co-treated with Ozone]] which results in increased oxidation of ARCN1 mRNA (PMID 32699268)
- [Acrolein co-treated with methacrylaldehyde co-treated with alpha-pinene co-treated with Ozone] results in increased expression of AREL1 mRNA (PMID 32699268)
- [Air Pollutants results in increased abundance of [Acrolein co-treated with methacrylaldehyde co-treated with alpha-pinene co-treated with Ozone]] which results in increased expression of AREL1 mRNA (PMID 32699268)
- [Acrolein co-treated with methacrylaldehyde co-treated with alpha-pinene co-treated with Ozone] results in increased expression of and results in increased oxidation of ARFGAP2 mRNA (PMID 32699268)
- [Air Pollutants results in increased abundance of [Acrolein co-treated with methacrylaldehyde co-treated with alpha-pinene co-treated with Ozone]] which results in increased expression of and results in increased oxidation of ARFGAP2 mRNA (PMID 32699268)
- [Acrolein co-treated with methacrylaldehyde co-treated with alpha-pinene co-treated with Ozone] results in increased oxidation of ARFGAP3 mRNA (PMID 32699268)
- [Air Pollutants results in increased abundance of [Acrolein co-treated with methacrylaldehyde co-treated with alpha-pinene co-treated with Ozone]] which results in increased oxidation of ARFGAP3 mRNA (PMID 32699268)
- [Acrolein co-treated with methacrylaldehyde co-treated with alpha-pinene co-treated with Ozone] results in increased oxidation of ARFGEF1 mRNA (PMID 32699268)
- [Air Pollutants results in increased abundance of [Acrolein co-treated with methacrylaldehyde co-treated with alpha-pinene co-treated with Ozone]] which results in increased oxidation of ARFGEF1 mRNA (PMID 32699268)
- [Acrolein co-treated with methacrylaldehyde co-treated with alpha-pinene co-treated with Ozone] results in decreased expression of ARFIP1 mRNA (PMID 32699268)
- [Air Pollutants results in increased abundance of [Acrolein co-treated with methacrylaldehyde co-treated with alpha-pinene co-treated with Ozone]] which results in decreased expression of ARFIP1 mRNA (PMID 32699268)
- [Acrolein co-treated with methacrylaldehyde co-treated with alpha-pinene co-treated with Ozone] results in increased expression of ARFIP2 mRNA (PMID 32699268)
- [Air Pollutants results in increased abundance of [Acrolein co-treated with methacrylaldehyde co-treated with alpha-pinene co-treated with Ozone]] which results in increased expression of ARFIP2 mRNA (PMID 32699268)
- [Acrolein co-treated with methacrylaldehyde co-treated with alpha-pinene co-treated with Ozone] results in increased oxidation of ARHGAP19 mRNA (PMID 32699268)
- [Air Pollutants results in increased abundance of [Acrolein co-treated with methacrylaldehyde co-treated with alpha-pinene co-treated with Ozone]] which results in increased oxidation of ARHGAP19 mRNA (PMID 32699268)
- [Acrolein co-treated with methacrylaldehyde co-treated with alpha-pinene co-treated with Ozone] results in decreased expression of ARHGAP23 mRNA (PMID 32699268)
- [Air Pollutants results in increased abundance of [Acrolein co-treated with methacrylaldehyde co-treated with alpha-pinene co-treated with Ozone]] which results in decreased expression of ARHGAP23 mRNA (PMID 32699268)
- [Acrolein co-treated with methacrylaldehyde co-treated with alpha-pinene co-treated with Ozone] results in increased oxidation of ARHGAP26 mRNA (PMID 32699268)
- [Air Pollutants results in increased abundance of [Acrolein co-treated with methacrylaldehyde co-treated with alpha-pinene co-treated with Ozone]] which results in increased oxidation of ARHGAP26 mRNA (PMID 32699268)
- [Acrolein co-treated with methacrylaldehyde co-treated with alpha-pinene co-treated with Ozone] results in increased oxidation of ARHGDIB mRNA (PMID 32699268)
- [Air Pollutants results in increased abundance of [Acrolein co-treated with methacrylaldehyde co-treated with alpha-pinene co-treated with Ozone]] which results in increased oxidation of ARHGDIB mRNA (PMID 32699268)
- [Acrolein co-treated with methacrylaldehyde co-treated with alpha-pinene co-treated with Ozone] results in increased oxidation of ARHGEF16 mRNA (PMID 32699268)
- [Air Pollutants results in increased abundance of [Acrolein co-treated with methacrylaldehyde co-treated with alpha-pinene co-treated with Ozone]] which results in increased oxidation of ARHGEF16 mRNA (PMID 32699268)
- [Acrolein co-treated with methacrylaldehyde co-treated with alpha-pinene co-treated with Ozone] results in decreased expression of ARHGEF9 mRNA (PMID 32699268)
- [Air Pollutants results in increased abundance of [Acrolein co-treated with methacrylaldehyde co-treated with alpha-pinene co-treated with Ozone]] which results in decreased expression of ARHGEF9 mRNA (PMID 32699268)
- [Acrolein co-treated with methacrylaldehyde co-treated with alpha-pinene co-treated with Ozone] results in increased oxidation of ARID1B mRNA (PMID 32699268)
- [Air Pollutants results in increased abundance of [Acrolein co-treated with methacrylaldehyde co-treated with alpha-pinene co-treated with Ozone]] which results in increased oxidation of ARID1B mRNA (PMID 32699268)
- [Acrolein co-treated with methacrylaldehyde co-treated with alpha-pinene co-treated with Ozone] results in increased expression of ARID4B mRNA (PMID 32699268)
- [Air Pollutants results in increased abundance of [Acrolein co-treated with methacrylaldehyde co-treated with alpha-pinene co-treated with Ozone]] which results in increased expression of ARID4B mRNA (PMID 32699268)
- [Acrolein co-treated with methacrylaldehyde co-treated with alpha-pinene co-treated with Ozone] results in decreased expression of ARID5A mRNA (PMID 32699268)
- [Air Pollutants results in increased abundance of [Acrolein co-treated with methacrylaldehyde co-treated with alpha-pinene co-treated with Ozone]] which results in decreased expression of ARID5A mRNA (PMID 32699268)
- [Acrolein co-treated with methacrylaldehyde co-treated with alpha-pinene co-treated with Ozone] results in increased expression of ARIH2 mRNA (PMID 32699268)
- [Air Pollutants results in increased abundance of [Acrolein co-treated with methacrylaldehyde co-treated with alpha-pinene co-treated with Ozone]] which results in increased expression of ARIH2 mRNA (PMID 32699268)
- [Acrolein co-treated with methacrylaldehyde co-treated with alpha-pinene co-treated with Ozone] results in decreased expression of ARL5B mRNA (PMID 32699268)
- [Air Pollutants results in increased abundance of [Acrolein co-treated with methacrylaldehyde co-treated with alpha-pinene co-treated with Ozone]] which results in decreased expression of ARL5B mRNA (PMID 32699268)
- [Acrolein co-treated with methacrylaldehyde co-treated with alpha-pinene co-treated with Ozone] results in increased expression of ARL6IP4 mRNA (PMID 32699268)
- [Air Pollutants results in increased abundance of [Acrolein co-treated with methacrylaldehyde co-treated with alpha-pinene co-treated with Ozone]] which results in increased expression of ARL6IP4 mRNA (PMID 32699268)
- [Acrolein co-treated with methacrylaldehyde co-treated with alpha-pinene co-treated with Ozone] results in increased oxidation of ARL8B mRNA (PMID 32699268)
- [Air Pollutants results in increased abundance of [Acrolein co-treated with methacrylaldehyde co-treated with alpha-pinene co-treated with Ozone]] which results in increased oxidation of ARL8B mRNA (PMID 32699268)
- [Acrolein co-treated with methacrylaldehyde co-treated with alpha-pinene co-treated with Ozone] results in decreased expression of ARMCX2 mRNA (PMID 32699268)
- [Air Pollutants results in increased abundance of [Acrolein co-treated with methacrylaldehyde co-treated with alpha-pinene co-treated with Ozone]] which results in decreased expression of ARMCX2 mRNA (PMID 32699268)
- [Acrolein co-treated with methacrylaldehyde co-treated with alpha-pinene co-treated with Ozone] results in decreased expression of ARNT mRNA (PMID 32699268)
- [Air Pollutants results in increased abundance of [Acrolein co-treated with methacrylaldehyde co-treated with alpha-pinene co-treated with Ozone]] which results in decreased expression of ARNT mRNA (PMID 32699268)
- [Acrolein co-treated with methacrylaldehyde co-treated with alpha-pinene co-treated with Ozone] results in increased oxidation of ARPC1B mRNA (PMID 32699268)
- [Air Pollutants results in increased abundance of [Acrolein co-treated with methacrylaldehyde co-treated with alpha-pinene co-treated with Ozone]] which results in increased oxidation of ARPC1B mRNA (PMID 32699268)
- [Acrolein co-treated with methacrylaldehyde co-treated with alpha-pinene co-treated with Ozone] results in decreased expression of ARPC5L mRNA (PMID 32699268)
- [Air Pollutants results in increased abundance of [Acrolein co-treated with methacrylaldehyde co-treated with alpha-pinene co-treated with Ozone]] which results in decreased expression of ARPC5L mRNA (PMID 32699268)
- [Acrolein co-treated with methacrylaldehyde co-treated with alpha-pinene co-treated with Ozone] results in increased oxidation of ARPIN-AP3S2 mRNA (PMID 32699268)
- [Air Pollutants results in increased abundance of [Acrolein co-treated with methacrylaldehyde co-treated with alpha-pinene co-treated with Ozone]] which results in increased oxidation of ARPIN-AP3S2 mRNA (PMID 32699268)
- [Acrolein co-treated with methacrylaldehyde co-treated with alpha-pinene co-treated with Ozone] results in increased expression of ARPP19 mRNA (PMID 32699268)
- [Air Pollutants results in increased abundance of [Acrolein co-treated with methacrylaldehyde co-treated with alpha-pinene co-treated with Ozone]] which results in increased expression of ARPP19 mRNA (PMID 32699268)
- [Acrolein co-treated with methacrylaldehyde co-treated with alpha-pinene co-treated with Ozone] results in increased oxidation of ARRB2 mRNA (PMID 32699268)
- [Air Pollutants results in increased abundance of [Acrolein co-treated with methacrylaldehyde co-treated with alpha-pinene co-treated with Ozone]] which results in increased oxidation of ARRB2 mRNA (PMID 32699268)
- [Acrolein co-treated with methacrylaldehyde co-treated with alpha-pinene co-treated with Ozone] results in increased expression of and results in increased oxidation of ARVCF mRNA (PMID 32699268)
- [Air Pollutants results in increased abundance of [Acrolein co-treated with methacrylaldehyde co-treated with alpha-pinene co-treated with Ozone]] which results in increased expression of and results in increased oxidation of ARVCF mRNA (PMID 32699268)
- [Acrolein co-treated with methacrylaldehyde co-treated with alpha-pinene co-treated with Ozone] results in increased expression of ASAH1 mRNA (PMID 32699268)
- [Air Pollutants results in increased abundance of [Acrolein co-treated with methacrylaldehyde co-treated with alpha-pinene co-treated with Ozone]] which results in increased expression of ASAH1 mRNA (PMID 32699268)
- [Acrolein co-treated with methacrylaldehyde co-treated with alpha-pinene co-treated with Ozone] results in decreased expression of ASB1 mRNA (PMID 32699268)
- [Air Pollutants results in increased abundance of [Acrolein co-treated with methacrylaldehyde co-treated with alpha-pinene co-treated with Ozone]] which results in decreased expression of ASB1 mRNA (PMID 32699268)
- [Acrolein co-treated with methacrylaldehyde co-treated with alpha-pinene co-treated with Ozone] results in increased oxidation of ASNSD1 mRNA (PMID 32699268)
- [Air Pollutants results in increased abundance of [Acrolein co-treated with methacrylaldehyde co-treated with alpha-pinene co-treated with Ozone]] which results in increased oxidation of ASNSD1 mRNA (PMID 32699268)
- [Acrolein co-treated with methacrylaldehyde co-treated with alpha-pinene co-treated with Ozone] results in decreased expression of ATAD3A mRNA (PMID 32699268)
- [Air Pollutants results in increased abundance of [Acrolein co-treated with methacrylaldehyde co-treated with alpha-pinene co-treated with Ozone]] which results in decreased expression of ATAD3A mRNA (PMID 32699268)
- [Acrolein co-treated with methacrylaldehyde co-treated with alpha-pinene co-treated with Ozone] results in decreased expression of ATE1 mRNA (PMID 32699268)
- [Air Pollutants results in increased abundance of [Acrolein co-treated with methacrylaldehyde co-treated with alpha-pinene co-treated with Ozone]] which results in decreased expression of ATE1 mRNA (PMID 32699268)
- [Acrolein co-treated with methacrylaldehyde co-treated with alpha-pinene co-treated with Ozone] results in increased oxidation of ATF2 mRNA (PMID 32699268)
- [Air Pollutants results in increased abundance of [Acrolein co-treated with methacrylaldehyde co-treated with alpha-pinene co-treated with Ozone]] which results in increased oxidation of ATF2 mRNA (PMID 32699268)
- [Acrolein co-treated with methacrylaldehyde co-treated with alpha-pinene co-treated with Ozone] results in increased oxidation of ATF7IP mRNA (PMID 32699268)
- [Air Pollutants results in increased abundance of [Acrolein co-treated with methacrylaldehyde co-treated with alpha-pinene co-treated with Ozone]] which results in increased oxidation of ATF7IP mRNA (PMID 32699268)
- [Acrolein co-treated with methacrylaldehyde co-treated with alpha-pinene co-treated with Ozone] results in increased oxidation of ATG14 mRNA (PMID 32699268)
- [Air Pollutants results in increased abundance of [Acrolein co-treated with methacrylaldehyde co-treated with alpha-pinene co-treated with Ozone]] which results in increased oxidation of ATG14 mRNA (PMID 32699268)
- [Acrolein co-treated with methacrylaldehyde co-treated with alpha-pinene co-treated with Ozone] results in decreased expression of ATG16L2 mRNA (PMID 32699268)
- [Air Pollutants results in increased abundance of [Acrolein co-treated with methacrylaldehyde co-treated with alpha-pinene co-treated with Ozone]] which results in decreased expression of ATG16L2 mRNA (PMID 32699268)
- [Acrolein co-treated with methacrylaldehyde co-treated with alpha-pinene co-treated with Ozone] results in decreased expression of ATG2A mRNA (PMID 32699268)
- [Air Pollutants results in increased abundance of [Acrolein co-treated with methacrylaldehyde co-treated with alpha-pinene co-treated with Ozone]] which results in decreased expression of ATG2A mRNA (PMID 32699268)
- [Acrolein co-treated with methacrylaldehyde co-treated with alpha-pinene co-treated with Ozone] results in increased oxidation of ATG4B mRNA (PMID 32699268)
- [Air Pollutants results in increased abundance of [Acrolein co-treated with methacrylaldehyde co-treated with alpha-pinene co-treated with Ozone]] which results in increased oxidation of ATG4B mRNA (PMID 32699268)
- [Acrolein co-treated with methacrylaldehyde co-treated with alpha-pinene co-treated with Ozone] results in decreased expression of ATG5 mRNA (PMID 32699268)
- [Air Pollutants results in increased abundance of [Acrolein co-treated with methacrylaldehyde co-treated with alpha-pinene co-treated with Ozone]] which results in decreased expression of ATG5 mRNA (PMID 32699268)
- [Acrolein co-treated with methacrylaldehyde co-treated with alpha-pinene co-treated with Ozone] results in increased expression of ATL3 mRNA (PMID 32699268)
- [Air Pollutants results in increased abundance of [Acrolein co-treated with methacrylaldehyde co-treated with alpha-pinene co-treated with Ozone]] which results in increased expression of ATL3 mRNA (PMID 32699268)
- [Acrolein co-treated with methacrylaldehyde co-treated with alpha-pinene co-treated with Ozone] results in increased oxidation of ATM mRNA (PMID 32699268)
- [Air Pollutants results in increased abundance of [Acrolein co-treated with methacrylaldehyde co-treated with alpha-pinene co-treated with Ozone]] which results in increased oxidation of ATM mRNA (PMID 32699268)
- [Acrolein co-treated with methacrylaldehyde co-treated with alpha-pinene co-treated with Ozone] results in decreased expression of ATOSA mRNA (PMID 32699268)
- [Air Pollutants results in increased abundance of [Acrolein co-treated with methacrylaldehyde co-treated with alpha-pinene co-treated with Ozone]] which results in decreased expression of ATOSA mRNA (PMID 32699268)
- [Acrolein co-treated with methacrylaldehyde co-treated with alpha-pinene co-treated with Ozone] results in decreased expression of ATOSB mRNA (PMID 32699268)
- [Air Pollutants results in increased abundance of [Acrolein co-treated with methacrylaldehyde co-treated with alpha-pinene co-treated with Ozone]] which results in decreased expression of ATOSB mRNA (PMID 32699268)
- [Acrolein co-treated with methacrylaldehyde co-treated with alpha-pinene co-treated with Ozone] results in increased oxidation of ATP13A2 mRNA (PMID 32699268)
- [Air Pollutants results in increased abundance of [Acrolein co-treated with methacrylaldehyde co-treated with alpha-pinene co-treated with Ozone]] which results in increased oxidation of ATP13A2 mRNA (PMID 32699268)
- [Acrolein co-treated with methacrylaldehyde co-treated with alpha-pinene co-treated with Ozone] results in decreased expression of ATP2A2 mRNA (PMID 32699268)
- [Air Pollutants results in increased abundance of [Acrolein co-treated with methacrylaldehyde co-treated with alpha-pinene co-treated with Ozone]] which results in decreased expression of ATP2A2 mRNA (PMID 32699268)
- [Acrolein co-treated with methacrylaldehyde co-treated with alpha-pinene co-treated with Ozone] results in increased oxidation of ATP2B4 mRNA (PMID 32699268)
- [Air Pollutants results in increased abundance of [Acrolein co-treated with methacrylaldehyde co-treated with alpha-pinene co-treated with Ozone]] which results in increased oxidation of ATP2B4 mRNA (PMID 32699268)
- [Acrolein co-treated with methacrylaldehyde co-treated with alpha-pinene co-treated with Ozone] results in increased oxidation of ATP2C1 mRNA (PMID 32699268)
- [Air Pollutants results in increased abundance of [Acrolein co-treated with methacrylaldehyde co-treated with alpha-pinene co-treated with Ozone]] which results in increased oxidation of ATP2C1 mRNA (PMID 32699268)
- [Acrolein co-treated with methacrylaldehyde co-treated with alpha-pinene co-treated with Ozone] results in increased expression of ATP5F1D mRNA (PMID 32699268)
- [Air Pollutants results in increased abundance of [Acrolein co-treated with methacrylaldehyde co-treated with alpha-pinene co-treated with Ozone]] which results in increased expression of ATP5F1D mRNA (PMID 32699268)
- [Acrolein co-treated with methacrylaldehyde co-treated with alpha-pinene co-treated with Ozone] results in decreased expression of ATP5PB mRNA (PMID 32699268)
- [Air Pollutants results in increased abundance of [Acrolein co-treated with methacrylaldehyde co-treated with alpha-pinene co-treated with Ozone]] which results in decreased expression of ATP5PB mRNA (PMID 32699268)
- [Acrolein co-treated with methacrylaldehyde co-treated with alpha-pinene co-treated with Ozone] results in increased oxidation of ATP6AP2 mRNA (PMID 32699268)
- [Air Pollutants results in increased abundance of [Acrolein co-treated with methacrylaldehyde co-treated with alpha-pinene co-treated with Ozone]] which results in increased oxidation of ATP6AP2 mRNA (PMID 32699268)
- [Acrolein co-treated with methacrylaldehyde co-treated with alpha-pinene co-treated with Ozone] results in increased oxidation of ATP6V0A1 mRNA (PMID 32699268)
